Flna (MGI:MGI:95556)
Organism: Mus musculus
Type: Gene Ontology causal activity model

Annotated activities:
- Flna has actin binding [author statement supported by traceable reference: PMID 9412467]
- Flna acts causally upstream of or within mitotic spindle assembly [sequence orthology: PMID 18548008]
- Flna acts causally upstream of or within epithelial to mesenchymal transition [genetic interaction: PMID 21709252]
- Flna acts causally upstream of or within actin cytoskeleton organization [genetic interaction: PMID 21709252]
- Flna acts causally upstream of or within early endosome to late endosome transport [direct assay: PMID 9412467]
- Flna has protein binding; input Myoz1 [physical interaction: PMID 11114196]
- Flna has protein binding; input Rflna [physical interaction: PMID 24436304]
- Flna has protein binding; input Flnb [physical interaction: PMID 12393796]
- Flna has protein binding; input Furin [physical interaction: PMID 9412467]
- Flna has protein binding; input Rflnb [physical interaction: PMID 24436304]
- Flna has protein binding; input Rabl2; occurs in testis [physical interaction: PMID 23055941]
- Flna has protein binding; input Pcbp2 [physical interaction: PMID 8871564]
- Flna has protein binding; input Amot [physical interaction: PMID 18824598]
- Flna has protein kinase C binding [direct assay: PMID 12704190]
Other statements:
- Flna (located in actin filament bundle (part of chondrocyte)) [direct assay: PMID 24436304]
- Flna (located in trans-Golgi network) [direct assay: PMID 9412467]
- Flna (part of Myb complex) [sequence orthology: PMID 18548008]